Automatic matches of the figure's words to Homo sapiens gene names (unchecked): FADD, TLR9, AN, CASP8

Caption: Portion of the 'Toll-like Receptor Signaling' pathway for two representative cell lines. Rectangles represent molecules, circles represent interactions. Molecular expression is represented by shading of molecule nodes: white = lowest expression, bright turquoise = highest expression. Molecules with copy number alterations are outlined in yellow. Interaction activity is represented by circle size: large circle = high activity, small circle = low activity. Interaction consistency is represented by arrow color: bright blue: high consistency, dark green: low consistency.
Paper: The PathOlogist: an automated tool for pathway-centric analysis. Sharon I Greenblum, et al. BMC Bioinformatics. 2011;12:133-133. PMC3098789, F6
Pathway figure: Portion of the 'Toll-like Receptor Signaling' pathway for two representative cell lines
